Protein: Map3k4 (mitogen-activated protein kinase kinase kinase 4)
Species: Mus musculus
Database: PhosphoSitePlus regulatory sites
Protein type: EC 2.7.11.25; KINASE; Kinase, protein; Protein kinase, STE; Protein kinase, Ser/Thr (non-receptor)
UniProt: O08648

Modified sites with a known effect (4):
- S116 phosphorylation: KMNTPSQsPHKDLGK | domain MEKK4_N | function: molecular association, regulation; enzymatic activity, induced | protein binding: GADD45A (induced) | PMID 27358404
- S492 phosphorylation: RKLERLEsEEDSIGW | domain MEKK4_N | function: molecular association, regulation; enzymatic activity, induced | protein binding: GADD45A (induced) | PMID 27358404
- S1241 phosphorylation: RSLSRHSsPTEERDE | domain MEKK4_N | function: molecular association, regulation; enzymatic activity, induced | protein binding: GADD45A (induced) | PMID 27358404
- T1483 phosphorylation: KLKNNAQtMPGEVNS | domain Pkinase | function: molecular association, regulation; enzymatic activity, induced | protein binding: GADD45A (induced) | PMID 27358404
